Reaction class: C1c-C1c:*-*:C6a+C8y+N1a-C6a+C8y+N1y; N1a-N1y:*+*-C1x+C5x:C1c-C1c
KEGG reaction class RC03297 (atom-type changes at the reaction centre, the different atoms and the matched atoms)

Substrate-product pairs:
  L-4-Hydroxyphenylglycine / Nocardicin G

Reactions:
  5 ATP + 3 L-4-Hydroxyphenylglycine + L-Arginine + L-Serine + H2O <=> 5 AMP + 5 Diphosphate + Nocardicin G + L-4-Hydroxyphenylglycyl-L-arginine (R10880)

Pathways:
  Monobactam biosynthesis (rn00261)
  Metabolic pathways (rn01100)
  Biosynthesis of secondary metabolites (rn01110)

Orthologs:
  MbtH protein (K05375)
  nocardicin nonribosomal peptide synthetase NocA (K19102)
  nocardicin nonribosomal peptide synthetase NocB (K19103)
